FAM242C (Homo sapiens): relations recorded in Comparative Toxicogenomics Database

FAM242C is affected by aristolochic acid A [PMID 33212167].